oxalate degradation III

5 reactions in ModelSEED biochemistry, ordered through shared intermediates.

1. Glyoxylate:NADP+ oxidoreductase (CoA-oxalylating) (rxn00326): NADP + CoA + Glyoxalate <=> NADPH + H+ + Oxalyl-CoA. EC 1.2.1.17; dG'0 -2.3 +/- 0.2 kcal/mol (openTECR)
2. oxalyl-CoA carboxy-lyase (formyl-CoA-forming) (rxn01395): H+ + Oxalyl-CoA <=> CO2 + Formyl-CoA. EC 4.1.1.8
3. Formyl-CoA hydrolase (rxn00372): H2O + Formyl-CoA => CoA + Formate + H+. EC 3.1.2.10
4. Formate:NAD+ oxidoreductase (rxn00371): NAD + Formate <=> NADH + CO2. EC 1.17.1.9, 1.2.1.2
5. Succinyl-CoA:oxalate CoA-transferase (rxn01136): Succinyl-CoA + Oxalate <=> Succinate + Oxalyl-CoA. EC 2.8.3.2

Classes: Oxalate Degradation; Carboxylate Degradation; Degradation/Utilization/Assimilation

Contains: formate oxidation to CO2